Organism: Mycobacterium bovis (strain BCG / Pasteur 1173P2)

Sub-pathway: sulfite from sulfate
Member: Adenosine 5'-phosphosulfate reductase, gene cysH (BCG_2406), UniProt A1KL82, EC 1.8.4.10
  [thioredoxin]-disulfide + sulfite + AMP + 2 H(+) = adenosine 5'-phosphosulfate + [thioredoxin]-dithiol [RHEA:21976]
  Cofactors: [4Fe-4S] cluster
  Location: Cytoplasm
  Function: Catalyzes the formation of sulfite from adenosine 5'-phosphosulfate (APS) using thioredoxin as an electron donor.
  Evidence for the pathway: by sequence model
Step 1 of 3: Sulfate adenylyltransferase subunit 2, gene cysD (BCG_1344), UniProt A1KI72, EC 2.7.7.4
  sulfate + ATP + H(+) = adenosine 5'-phosphosulfate + diphosphate [RHEA:18133]
  Evidence for the pathway: by sequence model

Pathway: hydrogen sulfide biosynthesis (sulfur metabolism) in Mycobacterium bovis (strain BCG / Pasteur 1173P2).
